RHEA:10064: D-alanine 2-hydroxymethyltransferase

Enzyme classification: EC 2.1.2.7, D-alanine 2-hydroxymethyltransferase
Equation: (6R)-5,10-methylene-5,6,7,8-tetrahydrofolate + D-alanine + H2O = 2-methylserine + (6S)-5,6,7,8-tetrahydrofolate
Left side:
- (6R)-5,10-methylene-5,6,7,8-tetrahydrofolate [(6R)-5,10-methylenetetrahydrofolate(2−)]: CHEBI:15636; formula C20H21N7O6, charge -2; SMILES Nc1nc2c(c(=O)[nH]1)N1CN(c3ccc(C(=O)N[C@@H](CCC(=O)[O-])C(=O)[O-])cc3)C[C@H]1CN2
- D-alanine [D-alanine zwitterion]: CHEBI:57416; formula C3H7NO2, charge 0; SMILES C[C@@H]([NH3+])C(=O)[O-]
- H2O [water]: CHEBI:15377; formula H2O, charge 0; SMILES O
Right side:
- 2-methylserine [2-methylserine zwitterion]: CHEBI:58275; formula C4H9NO3, charge 0; SMILES CC([NH3+])(CO)C(=O)[O-]
- (6S)-5,6,7,8-tetrahydrofolate [(6S)-5,6,7,8-tetrahydrofolate(2−)]: CHEBI:57453; formula C19H21N7O6, charge -2; SMILES Nc1nc2c(c(=O)[nH]1)N[C@@H](CNc1ccc(C(=O)N[C@@H](CCC(=O)[O-])C(=O)[O-])cc1)CN2
Reaction SMILES (left to right): [H][C@]12CNC3=C(C(=O)NC(N)=N3)N1CN(C1=CC=C(C(=O)N[C@@H](CCC(=O)[O-])C(=O)[O-])C=C1)C2.C[C@@H]([NH3+])C(=O)[O-].[H]O[H]>>CC([NH3+])(CO)C(=O)[O-].NC1=NC2=C(N[C@@H](CNC3=CC=C(C(=O)N[C@@H](CCC(=O)[O-])C(=O)[O-])C=C3)CN2)C(=O)N1
Status: approved, chemically balanced.
Gene Ontology function: GO:0050413 D-alanine 2-hydroxymethyltransferase activity
Cross-references: MetaCyc D-ALANINE-HYDROXYMETHYLTRANSFERASE-RXN; KEGG R01225

Enzymes curated in Swiss-Prot (3 proteins, 3 organisms):
- Aminobacter sp: mshmt, 2-methylserine hydroxymethyltransferase (B2DEU8; experimental; PMID:18997407)
- Ensifer sp: mshmt, 2-methylserine hydroxymethyltransferase (B2DEV1; experimental; PMID:18997407)
- Paracoccus sp: mshmt, 2-methylserine hydroxymethyltransferase (B2DEU7; experimental)

Literature: PMID:14001018, PMID:18997407
